Organism: Pseudomonas paraeruginosa PA7
EC: 6.1.1.10
Copies in the complex: 2

Function:
Is required not only for elongation of protein synthesis but also for the initiation of all mRNA translation through initiator tRNA(fMet) aminoacylation.

Reactions catalysed:
L-Methionine + Adenosine triphosphate + Hydrogen Ion + tRNA(Met) => Adenosine monophosphate + Pyrophosphate + L-Methionyl-tRNA(Met)

Enzyme or complex: methionyl-tRNA synthetase (Methionine--tRNA ligase, metG, UniProt A6V1U3)